A lipid-related gene of Macaca mulatta (LIPID MAPS Proteome Database).

KEGG pathways: Ether lipid metabolism; Glycerophospholipid metabolism; Metabolic pathways
GO function: catalytic activity (IEA)
GO component: extracellular vesicular exosome (IEA)
Domains: Phospholipase D/Transphosphatidylase

Name of this entry: PLD3, phospholipase D family, member 3 (Macaca mulatta).